SynGO synapse annotation of Nrg1
GO-CAM causal activity model. Organism: Mus musculus.
Rationale: Fig. 7: "An electron micrograph of the synaptic junction in cerebellar sections. Subcellular localization of NRGb1. Immuno-gold electron microscope analysis using ANB101 (A and B) and ANB102 (C) antibodies revealed that NRGb1 molecules were localized in a glomerulus of the granular layer, either postsynaptically in the dendritic profiles(A), or presynaptically in the mossy fiber terminals (B), and occasionally in the synaptic clefts (C)." Summary: the authors show expression of NRG1 in pontine nuclei (presynaptic neurons) and cerebellar granule cells (postsynaptic neurons). Immuno-EM shows NRG1 localization in pre-and postsynaptic elements located in the granular layer of the cerebellum (has mossy fiber/granule cell synapses). Sometimes gold particles are found in the synaptic cleft. Fig.3 NRG1 is shown to possess homophilic adhesive properties. The model is that some NRG1 is located at the pre- and postsynaptic specialization membrane and has a function in membrane adhesion. The authors also show shedding of extracellular domain of NRG1 by neurons. The localization to the synaptic cleft is inferred based on this. - Based on the known transmembrane topology of the protein, the "integral component of ... membrane" term was chosen.. Experimental description: - "To identify the location of NRG protein at the ultrastruc-tural level, adult mice were perfused with 0.1% picric acidcontaining PLP ...."

Annotated activities:
1. activity of Nrg1 [electron microscopy, immunodetection assay: PMID 10686589]
   occurs in: postsynaptic density membrane (part of mossy fiber rosette) [PMID 10686589]

Gene products: Nrg1